# 2,3-bisphosphoglycerate-independent phosphoglycerate mutase (gene GPMI, UniProt Q6Y8Q8, HMDBP13198); also called BPG-independent PGAM, Phosphoglyceromutase, iPGM

Organism: Metamycoplasma hominis ATCC 23114
EC: 5.4.2.12
Specific function: Catalyzes the interconversion of 2-phosphoglycerate and 3-phosphoglycerate.
Domains: Metalloenzyme (PF01676), iPGM_N (PF06415)

## Pathways
Biosynthesis of amino acids (map01230); Biosynthesis of secondary metabolites (map01110); Carbon metabolism (map01200); Glycine, serine and threonine metabolism (map00260); glycolysis; Glycolysis / Gluconeogenesis (map00010); Methane metabolism (map00680); Microbial metabolism in diverse environments (map01120)

## Gene Ontology
Biological process: glycolysis; glucose catabolic process
Cellular component: cytoplasm
Molecular function: 2,3-bisphosphoglycerate-independent phosphoglycerate mutase activity; manganese ion binding

## References
PMID 19816563